titanium citrate
Homo sapiens, Comparative Toxicogenomics Database, MeSH C419387

Titanium citrate binds to protein:
- ALB (PMID 18225897)

Interactions in context:
- TF protein inhibits the reaction [titanium citrate binds to ALB protein] (PMID 18225897)
